Pathway: malonyl-CoA biosynthesis
Organism: Rhodopseudomonas palustris (strain ATCC BAA-98 / CGA009)

Class: Lipid metabolism

Sub-pathway: malonyl-CoA from acetyl-CoA
Step 1 of 1: Acetyl-coenzyme A carboxylase carboxyl transferase subunit alpha, gene accA (RPA0508), UniProt Q6NCG4, EC 2.1.3.15
  N(6)-carboxybiotinyl-L-lysyl-[protein] + acetyl-CoA = N(6)-biotinyl-L-lysyl-[protein] + malonyl-CoA [RHEA:54728]
  Location: Cytoplasm
  Function: Component of the acetyl coenzyme A carboxylase (ACC) complex. First, biotin carboxylase catalyzes the carboxylation of biotin on its carrier protein (BCCP) and then the CO(2) group is transferred by the carboxyltransferase to acetyl-CoA to form malonyl-CoA.
  Evidence for the pathway: by sequence model
Step 1 of 1: Acetyl-coenzyme A carboxylase carboxyl transferase subunit beta, gene accD (RPA0071), UniProt Q6NDN4, EC 2.1.3.15
  N(6)-carboxybiotinyl-L-lysyl-[protein] + acetyl-CoA = N(6)-biotinyl-L-lysyl-[protein] + malonyl-CoA [RHEA:54728]
  Location: Cytoplasm
  Evidence for the pathway: by sequence model
